L-methionine biosynthesis via de novo pathway in Staphylococcus aureus (strain NCTC 8325 / PS 47)

Class: Amino-acid biosynthesis

Sub-pathway: L-methionine from L-homocysteine (MetE route)
Step 1 of 1: 5-methyltetrahydropteroyltriglutamate--homocysteine methyltransferase, gene metE (SAOUHSC_00338), UniProt Q2G122, EC 2.1.1.14
  5-methyltetrahydropteroyltri-L-glutamate + L-homocysteine = tetrahydropteroyltri-L-glutamate + L-methionine [RHEA:21196]
  Cofactors: Zn(2+)
  Function: Catalyzes the transfer of a methyl group from 5-methyltetrahydrofolate to homocysteine resulting in methionine formation.
  Evidence for the pathway: by sequence model
